The DNA Origami Transmembrane Large Porin (DOTLP) Family (TC 1.D.319)
============================================================

Transporter Classification Database family. Class 1: Channels/Pores; subclass 1.D: Non-Ribosomally Synthesized Channels.

The DNA Origami Transmembrane Large Porin (DOTLP) Family DNA nanotechnology allows for the creation of three-dimensional structures at nanometer scale. Göpfrich et al. 2016 used DNA to build the largest synthetic pore in a lipid membrane to date, approaching the dimensions of the nuclear pore complex and increasing the pore-area and the conductance 10-fold compared to previous man-made channels. 19 cholesterol tags anchor the megadalton funnel-shaped DNA origami porin in a lipid bilayer membrane. Confocal imaging and ionic current recordings revealed spontaneous insertion of the DNA porin into the lipid membrane, creating a transmembrane pore of tens of nanosiemens conductance. All-atom molecular dynamics simulations characterized the conductance mechanism at the atomic level and independently confirmed the DNA porins' large ionic conductance (Göpfrich et al. 2016).